Pathway: tRNA modification
Organism: Pectobacterium carotovorum subsp. carotovorum (strain PC1)

Class: tRNA modification

Member: tRNA-cytidine(32) 2-sulfurtransferase, gene ttcA (PC1_2316), UniProt C6DJ78, EC 2.8.1.-
  cytidine(32) in tRNA + S-sulfanyl-L-cysteinyl-[cysteine desulfurase] + AH2 + ATP => 2-thiocytidine(32) in tRNA + L-cysteinyl-[cysteine desulfurase] + A + AMP + diphosphate + H(+) [RHEA:57048]
  Cofactors: Mg(2+), [4Fe-4S] cluster
  Location: Cytoplasm
  Evidence for the pathway: by sequence model
Member: Sulfur carrier protein TusA, gene tusA (PC1_0092), UniProt C6DGR7
  Location: Cytoplasm
  Function: Sulfur carrier protein involved in sulfur trafficking in the cell. Part of a sulfur-relay system required for 2-thiolation during synthesis of 2-thiouridine of the modified wobble base 5-methylaminomethyl-2-thiouridine (mnm(5)s(2)U) in tRNA. Interacts with IscS and stimulates its cysteine desulfurase activity. Accepts an activated sulfur from IscS, which is then transferred to TusD, and thus determines the direction of sulfur flow from IscS to 2-thiouridine formation. Also appears to be involved in sulfur transfer for the biosynthesis of molybdopterin.
  Evidence for the pathway: by sequence model
